Relations of Homo sapiens PIM2 in Comparative Toxicogenomics Database, through Pathway Commons
This database curates links between chemicals and genes. Its gene-to-gene pairs are inferred by rule, often only because both genes are linked to the same chemical, so the cited papers may not show a direct effect.

PIM2 has its expression controlled by NFE2L2 [PMID 23023193]; NOG [PMID 27188386].
PIM2 is affected by (-)-demecolcine [PMID 23649840]; (-)-epigallocatechin 3-gallate [PMID 16084531]; 3-methylcholanthrene [PMID 22100608]; CGP 52608 [PMID 28238834]; MeIQx [PMID 22100608]; N(alpha)-methyl-L-tryptophan [PMID 31054353]; N-acetyl-L-cysteine [PMID 16084531]; N-methyl-4-phenylpyridinium [PMID 24810058]; S-(1,2-dichlorovinyl)-L-cysteine [PMID 35811015]; Vincristine [PMID 23649840]; Zinc deficiency [PMID 22171008]; aflatoxin B1 [PMID 22100608]; all-trans-retinoic acid [PMID 33167477]; benzo[a]pyrene [PMID 20064835, 22100608, 27901495, 32234424]; bis(2-ethylhexyl) phthalate [PMID 31163220]; bisphenol A [PMID 31601247]; butanal [PMID 26079696]; cisplatin [PMID 27392435]; copper(II) sulfate [PMID 19549813]; diazinon [PMID 22964155]; diethylstilbestrol [PMID 36621641]; dorsomorphin [PMID 27188386]; doxorubicin [PMID 29803840]; entinostat [PMID 26272509, 27188386]; formaldehyde [PMID 23649840].
PIM2 is affected by leflunomide [PMID 28988120, 29427785]; lipopolysaccharide [PMID 35811015]; methyl methanesulfonate [PMID 22100608]; nickel atom [PMID 24768652, 25583101]; pinostrobin [PMID 37777166]; propanal [PMID 26079696]; rotenone [PMID 29955902]; sodium arsenite [PMID 29361514, 34032870]; testosterone [PMID 33359661]; trichostatin A [PMID 28542535]; urethane [PMID 28818685]; valproic acid [PMID 29154799]; zoledronic acid [PMID 24714768].
PIM2 is in a complex with RORA.